Organism: Homo sapiens
Modification: phosphorylation

Substrates and sites (the sources may list a subunit or partner of the modifying enzyme):
GJB1: Tyr243 [PhosphoSite]

Enzyme: EPHA1
Protein name: Ephrin type-A receptor 1